Pathway figure: ER-activated postreceptor mechanisms
Paper: Research into Specific Modulators of Vascular Sex Hormone Receptors in the Management of Postmenopausal Cardiovascular Disease. Graciliano R. A. do Nascimento, et al. Curr Hypertens Rev. ;5(4):283-306. PMC2915874, Fig. 3
Possible Homo sapiens genes, matched automatically to the figure's text: SRC, HBEGF, EGFR

Caption: ER-activated postreceptor mechanisms. In the genomic pathway, estrogen binds to cytoplasmic ER in the LBD, leading to ER dimerization and localization to the nucleus where the complex interacts with EREs to increase gene transcription. E2 via ER interacts with the SH2 domain of Src and activate Modulator of Nongenomic Action of Estrogen Receptor (MNAR). They interact with p85, a regulatory subunit of the PI3 kinase (PI3K) and lead to activation of the PI3K/Akt pathway). ERs may also activate phospholipase C (PLC) and increase diacylglycerol (DAG) production which leads to activation of MAPK. MAPK translocates to the nucleus where it increases gene transcription. GPR30 also binds E2 leading to activation of matrix metalloproteinase (MMP) with subsequent release of pro-heparan-bound epidermal growth factor (ProHB-EGF) and activation of epidermal growth factor receptor (EGFR). GPR30 also activates adenylyl cyclase (AC) and increases the generation of intracellular cAMP, which inhibits MAPK, thus, acting by different pathways to balance Erk-1/-2 (MAPK) activity.
